MNXR155416: Ubiquinol-6cytochromecreductase

Reaction: 7 PMF (MNXM01) [side 1] + 2 ubiquinone-6 (MNXM1371361) [side 2] + 4 Ferrocytochrome (MNXM5750) [side 2] = 7 PMF (MNXM01) [side 2] + 2 ubiquinol-6 (MNXM5319) [side 2] + 4 Ferricytochrome c (MNXM731967) [side 2]
Not balanced or not checked. Transport between compartments.
Compounds:
- PMF (MNXM01; mnx:PMF), H, charge 1, SMILES [H+]
- ubiquinone-6 (MNXM1371361; chebi:52971), C39H58O4, charge 0, SMILES COC1=C(OC)C(=O)C(C/C=C(\C)CC/C=C(\C)CC/C=C(\C)CC/C=C(\C)CC/C=C(\C)CCC=C(C)C)=C(C)C1=O
- Ferrocytochrome (MNXM5750; hmdb:HMDB0012947), C33H32FeN4O4, charge 2, SMILES C=CC1=C2C=C3C(C)=C(C)C4=[N+]3[Fe]35N6C(=C4)C(C)=C(CCC(=O)O)C6=CC4=[N+]3C(=CC(=C1C)N25)C(C)=C4CCC(=O)O
- ubiquinol-6 (MNXM5319; chebi:52970), C39H60O4, charge 0, SMILES COC1=C(O)C(C)=C(C/C=C(\C)CC/C=C(\C)CC/C=C(\C)CC/C=C(\C)CC/C=C(\C)CCC=C(C)C)C(O)=C1OC
- Ferricytochrome c (MNXM731967; biggM:ficytc)

The same reaction in each source database:
- BiGG CYOR_u6m_1 (Ubiquinol-6cytochromecreductase): 3.5 H+ [cytosol] + 2 Ferrocytochrome c C42H53FeN8O6S2 [mitochondrion] + Ubiquinone 6 C39H58O4 [mitochondrion] = 2 Ferricytochrome c C42H52FeN8O6S2 [mitochondrion] + 1.5 H+ [mitochondrion] + Ubiquinol 6 C39H60O4 [mitochondrion]
